Enzyme: MMP19
Organism: Homo sapiens
Modification: cleavage
Protein name: Matrix metalloproteinase-19

Substrates and sites (the sources may list a subunit or partner of the modifying enzyme):
ACAN: Asn360 [SIGNOR; PMID 10922468]